Organism: Homo sapiens
Source: CORUM
Purification: anti tag coimmunoprecipitation
Reference: PMID 10882111

Subunits (17):
- MED31 (mediator complex subunit 31): Mediator of RNA polymerase II transcription subunit 31
- MED24 (mediator complex subunit 24): Mediator of RNA polymerase II transcription subunit 24
- MED20 (mediator complex subunit 20): Mediator of RNA polymerase II transcription subunit 20
- MED27 (mediator complex subunit 27): Mediator of RNA polymerase II transcription subunit 27
- MED17 (mediator complex subunit 17): Mediator of RNA polymerase II transcription subunit 17
- MED7 (mediator complex subunit 7): Mediator of RNA polymerase II transcription subunit 7
- CDK8 (cyclin dependent kinase 8): Cyclin-dependent kinase 8
- MED16 (mediator complex subunit 16): Mediator of RNA polymerase II transcription subunit 16
- MED13 (mediator complex subunit 13): Mediator of RNA polymerase II transcription subunit 13
- THRAP3 (thyroid hormone receptor associated protein 3): Thyroid hormone receptor-associated protein 3
- CCNC (cyclin C): Cyclin-C
- MED10 (mediator complex subunit 10): Mediator of RNA polymerase II transcription subunit 10
- MED12 (mediator complex subunit 12): Mediator of RNA polymerase II transcription subunit 12
- MED21 (mediator complex subunit 21): Mediator of RNA polymerase II transcription subunit 21
- MED1 (mediator complex subunit 1): Mediator of RNA polymerase II transcription subunit 1
- MED14 (mediator complex subunit 14): Mediator of RNA polymerase II transcription subunit 14
- MED6 (mediator complex subunit 6): Mediator of RNA polymerase II transcription subunit 6

Complex: SMCC complex
Several identical subunits appear in protein complexes like DRIP/ARC, CRSP, NAT, PC2, SMCC and Mediator, indicating that unique classes of transcription activators may share common sets or subsets of cofactors.
Synonyms: SRB/MED-containing cofactor complex
Functions: protein binding; nucleus; regulation of DNA-templated transcription; regulation of RNA biosynthetic process
